EC 2.4.1.105: vitexin beta-glucosyltransferase (BRENDA)
Reaction: UDP-glucose + vitexin = UDP + vitexin 2''-O-beta-D-glucoside
Class: Transferases > Glycosyltransferases > Hexosyltransferases
Synonyms: glucosyltransferase, uridine diphosphoglucose-vitexin 2''-
KEGG pathways: Flavone and flavonol biosynthesis
MetaCyc pathways: vitexin and derivatives biosynthesis

Protein in Silene latifolia subsp. alba: Armenia population [Heinsbroek 1980]
Natural substrates and products in Silene latifolia subsp. alba: UDP-glucose + vitexin -> UDP + vitexin 2''-O-beta-D-glucoside (pathway in flavone glycoside metabolism) [Heinsbroek 1980]
Substrates and products in Silene latifolia subsp. alba: UDP-glucose + vitexin -> UDP + vitexin 2''-O-beta-D-glucoside [Heinsbroek 1980]
Metals and ions in Silene latifolia subsp. alba: Ca2+ (2.5fold stimulation at 2 mM) [Heinsbroek 1980]; Co2+ (2fold stimulates at 2 mM) [Heinsbroek 1980]; Mg2+ (stimulation) [Heinsbroek 1980]; Mn2+ (2.5fold stimulates at 2 mM) [Heinsbroek 1980]
KM in Silene latifolia subsp. alba: 0.01 mM for vitexin [Heinsbroek 1980]; 0.2 mM for UDPglucose [Heinsbroek 1980]
Source tissue in Silene latifolia subsp. alba: petal [Heinsbroek 1980]
pH optimum in Silene latifolia subsp. alba: 7.5 [Heinsbroek 1980]

References:
[Heinsbroek 1980] Heinsbroek, R.; van Brederode, J.; van Nigtevecht, G.; Maas, J.; Kamsteeg, J.; Besson, E.; Chopin, J. The 2'æ-O-glucosylation of vitexin and isovitexin in petals of Silene alba is catalysed by two different enzymes (1980), Phytochemistry, 19, 1935-1937.